A KEGG ortholog group

Functional classification:
* KEGG Orthology (KO) > Not Included in Pathway or Brite > Unclassified: metabolism > Energy metabolism

Name of this ortholog: ferredoxin-type protein NapF
KEGG ortholog K02572
Symbol: napF

Genes in model organisms:
* Escherichia coli K-12 MG1655: napF
* Pseudomonas aeruginosa PAO1: napF

Cross-references:
* COG: COG1145
